m5C levels of transcripts in schizonts and/or gametocyte stages (part 2 of 2)

Organism: Plasmodium falciparum 3D7
Source: Malaria Parasite Metabolic Pathways (MPMP)

Proteins in the map (part 2 of 2):
- PF3D7_1107500: prefoldin, putative
- PF3D7_1108600: endoplasmic reticulum-resident calcium binding protein
- PF3D7_1109900: 60S ribosomal protein L36
- PF3D7_1110300: g-patch domain-containing protein, putative
- PF3D7_1110400: RNA-binding protein, putative
- PF3D7_1111400: conserved Plasmodium protein, unknown function
- PF3D7_1112100: conserved Plasmodium protein, unknown function
- PF3D7_1114700: cyclin-dependent-like kinase clk3
- PF3D7_1115100: conserved Plasmodium protein, unknown function
- PF3D7_1115700: cysteine proteinase falcipain 2a falcipain 2
- PF3D7_1115800: conserved Plasmodium protein, unknown function
- PF3D7_1116300: peptidyl-prolyl cis-trans isomerase
- PF3D7_1116400: guanine nucleotide-exchange factor SEC12
- PF3D7_1117700: GTP-binding nuclear protein RAN/TC4
- PF3D7_1117900: conserved Plasmodium protein, unknown function
- PF3D7_1118000: conserved Plasmodium protein, unknown function
- PF3D7_1119000: acyl-CoA-binding protein, putative
- PF3D7_1119100: tRNA m(1)G methyltransferase, putative
- PF3D7_1120000: conserved Plasmodium protein, unknown function
- PF3D7_1120100: phosphoglycerate mutase, putative
- PF3D7_1120500: tRNA nucleotidyltransferase, putative
- PF3D7_1120700: conserved Plasmodium protein, unknown function
- PF3D7_1122400: conserved Plasmodium protein, unknown function
- PF3D7_1123000: conserved Plasmodium protein, unknown function
- PF3D7_1123300: RING zinc finger protein, putative
- PF3D7_1124000: endoplasmic reticulum oxidoreductin, putative
- PF3D7_1124900: 60S ribosomal protein L35, putative
- PF3D7_1125400: mitochondrial import inner membrane translocase subunit TIM44, putative
- PF3D7_1127500: protein disulfide isomerase, putative
- PF3D7_1128400: geranylgeranyl pyrophosphate synthase, putative
- PF3D7_1129100: parasitophorous vacuolar protein 1
- PF3D7_1129500: A/G-specific adenine glycosylase, putative
- PF3D7_1130700: structural maintenance of chromosomes protein 1, putative
- PF3D7_1131100: serpentine receptor 1, putative, PfSr1
- PF3D7_1132400: conserved Plasmodium membrane protein, unknown function
- PF3D7_1132800: aquaglyceroporin
- PF3D7_1133200: conserved Plasmodium protein, unknown function
- PF3D7_1133600: conserved Plasmodium protein, unknown function
- PF3D7_1133900: conserved Plasmodium protein, unknown function
- PF3D7_1134300: erythrocyte membrane and merozoite antigen emma1
- PF3D7_1134700: DNA-directed RNA polymerase I subunit RPA2, putative
- PF3D7_1135700: conserved Plasmodium protein, unknown function
- PF3D7_1136000: conserved Plasmodium protein, unknown function
- PF3D7_1136900: subtilisin-like protease 2
- PF3D7_1137400: UVB-resistance protein UVR8 homologue
- PF3D7_1139300: ap2 domain transcription factor ap2-g5, putative
- PF3D7_1141300: apical polar ring protein apr1, putative
- PF3D7_1141900: inner membrane complex protein 1b, putative
- PF3D7_1145200: serine/threonine protein kinase, putative
- PF3D7_1145900: conserved Plasmodium protein, unknown function
- PF3D7_1146000: ribosome assembly protein 4, putative
- PF3D7_1146200: conserved Plasmodium protein, unknown function
- PF3D7_1146300: conserved Plasmodium protein, unknown function
- PF3D7_1147200: tubulin--tyrosine ligase, putative
- PF3D7_1147600: conserved Plasmodium protein, unknown function
- PF3D7_1147800: membrane associated erythrocyte binding-like protein
- PF3D7_1148000: serine/threonine protein kinase, putative
- PF3D7_1201000: Plasmodium exported protein (PHISTb), unknown function
- PF3D7_1201600: NIMA related kinase 3
- PF3D7_1202300: dynein heavy chain, putative
- PF3D7_1202600: nuclear export mediator factor nemf, putative
- PF3D7_1203000: origin recognition complex subunit 1
- PF3D7_1203100: conserved Plasmodium protein, unknown function
- PF3D7_1203200: signal recognition particle subunit SRP14
- PF3D7_1204000: conserved Plasmodium protein, unknown function
- PF3D7_1204200: conserved Plasmodium protein, unknown function
- PF3D7_1205500: zinc finger protein, putative
- PF3D7_1206600: DNA-directed RNA polymerase III subunit RPC2, putative
- PF3D7_1207000: conserved Plasmodium protein, unknown function
- PF3D7_1207300: limp protein, putative
- PF3D7_1207800: conserved Plasmodium protein, unknown function
- PF3D7_1208900: protein phosphatase ppm11, putative
- PF3D7_1210200: zinc finger protein, putative
- PF3D7_1211200: conserved Plasmodium protein, unknown function
- PF3D7_1213300: conserved Plasmodium protein, unknown function
- PF3D7_1213400: kelch domain-containing protein, putative
- PF3D7_1215100: sun domain-containing protein, putative
- PF3D7_1215600: conserved Plasmodium protein, unknown function
- PF3D7_1216200: glycerol-3-phosphate dehydrogenase [NAD+], putative
- PF3D7_1217100: meiotic recombination protein SPO11, putative
- PF3D7_1217200: multiple rna-binding domain-containing protein 1
- PF3D7_1217400: conserved Plasmodium protein, unknown function
- PF3D7_1219900: ribulose-phosphate 3-epimerase, putative
- PF3D7_1220300: cell cycle associated protein, putative
- PF3D7_1222500: diphthine--ammonia ligase, putative
- PF3D7_1223200: nucleus export protein BRR6, putative
- PF3D7_1223700: vacuolar iron transporter. VIT
- PF3D7_1223800: citrate/oxoglutarate carrier protein, putative
- PF3D7_1224300: polyadenylate-binding protein 1, putative
- PF3D7_1224700: conserved Plasmodium protein, unknown function
- PF3D7_1225700: vac14 domain-containing protein, putative
- PF3D7_1226700: U3 small nucleolar RNA-interacting protein 2, putative
- PF3D7_1228100: leucine-rich repeat protein
- PF3D7_1228600: merozoite surface protein 9
- PF3D7_1228800: WD repeat-containing protein, putative
- PF3D7_1229500: T-complex protein 1 subunit gamma
- PF3D7_1230000: tbc domain-containing protein, putative
- PF3D7_1230600: RNA cytosine C(5)-methyltransferase, putative
- PF3D7_1230700: protein transport protein SEC13
- PF3D7_1231000: conserved Plasmodium protein, unknown function
- PF3D7_1231900: WD repeat-containing protein, putative
- PF3D7_1232400: cwc16 domain-containing protein, putative
- PF3D7_1232800: conserved Plasmodium protein, unknown function
- PF3D7_1233600: asparagine and aspartate rich protein 1
- PF3D7_1234100: bromodomain protein 5
- PF3D7_1234800: splicing factor 3B subunit 3, putative
- PF3D7_1235300: CCR4-NOT transcription complex subunit 4, putative
- PF3D7_1235600: serine hydroxymethyltransferase
- PF3D7_1236200: conserved Plasmodium protein, unknown function
- PF3D7_1236400: conserved Plasmodium protein, unknown function
- PF3D7_1236500: conserved Plasmodium protein, unknown function
- PF3D7_1236800: protein-s-isoprenylcysteine o-methyltransferase
- PF3D7_1238500: conserved Plasmodium protein, unknown function
- PF3D7_1239100: ribosomal protein L23, mitochondrial, putative
- PF3D7_1240900: erythrocyte membrane protein 1, PfEMP1
- PF3D7_1241100: polyadenylation factor subunit 2, putative
- PF3D7_1241700: replication factor C subunit 4, putative
- PF3D7_1242300: conserved Plasmodium membrane protein, unknown function
- PF3D7_1242800: rab specific GDP dissociation inhibitor
- PF3D7_1243800: WD repeat-containing protein 82, putative
- PF3D7_1243900: double C2-like domain-containing protein
- PF3D7_1244000: glucose inhibited division protein a homologue, putative
- PF3D7_1245000: 5-formyltetrahydrofolate cyclo-ligase, putative
- PF3D7_1246200: actin I
- PF3D7_1246300: kelch13 interaction candidate kic4
- PF3D7_1248500: bax inhibitor 1, putative
- PF3D7_1249100: thump domain-containing protein, putative
- PF3D7_1250400: conserved Plasmodium protein, unknown function
- PF3D7_1250800: DNA repair protein rhp16, putative
- PF3D7_1251100: conserved Plasmodium protein, unknown function
- PF3D7_1251500: ATP-dependent RNA helicase drs1, putative
- PF3D7_1252700: Plasmodium exported protein (PHISTb), unknown function
- PF3D7_1300200: rifin PIR protein
- PF3D7_1302800: 40S ribosomal protein S7, putative
- PF3D7_1303800: conserved Plasmodium protein, unknown function
- PF3D7_1304400: PUB domain-containing protein, putative
- PF3D7_1305100: protein AMR3
- PF3D7_1305300: Translational activator Gcn1, putative
- PF3D7_1307600: DNA-directed RNA polymerase subunit alpha, putative
- PF3D7_1309000: conserved Plasmodium protein, unknown function
- PF3D7_1309400: HORMA domain protein, putative
- PF3D7_1309900: succinate dehydrogenase assembly factor 2, putative
- PF3D7_1310400: conserved Plasmodium protein, unknown function
- PF3D7_1315800: transcription factor MYB1
- PF3D7_1316500: pre-mRNA-processing factor 40, putative
- PF3D7_1316700: conserved Plasmodium protein, unknown function
- PF3D7_1316800: protein transport protein SEC20, putative
- PF3D7_1316900: conserved Plasmodium protein, unknown function
- PF3D7_1317000: U4/U6.U5 tri-snRNP-associated protein 2, putative
- PF3D7_1317900: nucleolar complex protein 4, putative
- PF3D7_1320300: conserved Plasmodium protein, unknown function
- PF3D7_1320500: SNARE protein, putative
- PF3D7_1321700: splicing factor 1
- PF3D7_1322100: set domain-containing protein 2
- PF3D7_1322200: tog domain-containing protein, putative
- PF3D7_1322500: palmitoyltransferase DHHC5
- PF3D7_1322900: conserved Plasmodium protein, unknown function
- PF3D7_1323200: V-type proton ATPase subunit G, putative
- PF3D7_1323400: 60S ribosomal protein L23
- PF3D7_1323900: protein BCP1, putative
- PF3D7_1324800: dihydrofolate synthase/folylpolyglutamate synthase
- PF3D7_1325100: phosphoribosylpyrophosphate synthetase
- PF3D7_1325200: lactate dehydrogenase
- PF3D7_1325300: conserved Plasmodium protein, unknown function
- PF3D7_1327100: conserved Plasmodium protein, unknown function
- PF3D7_1327300: conserved Plasmodium protein, unknown function
- PF3D7_1327400: conserved Plasmodium protein, unknown function
- PF3D7_1328500: alpha/beta-hydrolase, putative
- PF3D7_1328800: transcriptional regulatory protein sir2a
- PF3D7_1332400
- PF3D7_1332500: SAM-dependent RNA methyltransferase, putative
- PF3D7_1333400: ammecr1 domain-containing protein, putative
- PF3D7_1335300: reticulocyte binding protein 2 homologue b, ALKBH5
- PF3D7_1335400: reticulocyte binding protein 2 homologue a
- PF3D7_1337200: 1-deoxy-D-xylulose 5-phosphate synthase
- PF3D7_1338000: lmbr1 domain-containing protein, putative
- PF3D7_1338300: elongation factor 1-gamma, putative
- PF3D7_1339500: ribosomal protein L49, mitochondrial, putative
- PF3D7_1339700: conserved Plasmodium protein, unknown function
- PF3D7_1340600: RNA lariat debranching enzyme, putative
- PF3D7_1340900: sodium-dependent phosphate transporter, PiT
- PF3D7_1341200: 60S ribosomal protein L18, putative
- PF3D7_1342000: 40S ribosomal protein S6
- PF3D7_1343000: phosphoethanolamine N-methyltransferase
- PF3D7_1344500
- PF3D7_1345000: ring zinc finger protein, putative
- PF3D7_1345400: conserved Plasmodium protein, unknown function
- PF3D7_1345700: isocitrate dehydrogenase [NADP], mitochondrial
- PF3D7_1346100: protein transport protein SEC61 subunit alpha
- PF3D7_1346700: 6-cysteine protein transmission blocking target antigen precursor
- PF3D7_1347200: nucleoside transporter 1, NT1
- PF3D7_1347600: conserved Plasmodium protein, unknown function
- PF3D7_1348400: conserved Plasmodium membrane protein, unknown function
- PF3D7_1349100: nucleoside diphosphate hydrolase, putative
- PF3D7_1349500: conserved Plasmodium protein, unknown function
- PF3D7_1349600: conserved Plasmodium protein, unknown function
- PF3D7_1349700: peptidase, putative
- PF3D7_1350200: small nuclear ribonucleoprotein E, putative
- PF3D7_1351900: conserved Plasmodium protein, unknown function
- PF3D7_1352600: protein kinase, putative
- PF3D7_1354500: adenylosuccinate synthetase
- PF3D7_1354900: conserved Plasmodium protein, unknown function
- PF3D7_1356000: conserved Plasmodium protein, unknown function
- PF3D7_1357900: pyrroline-5-carboxylate reductase, putative
- PF3D7_1358000: patatin-like phospholipase, putative
- PF3D7_1358600: zinc finger protein, putative
- PF3D7_1359500: conserved Plasmodium protein, unknown function
- PF3D7_1359600: conserved Plasmodium protein, unknown function
- PF3D7_1360500: guanylyl cyclase beta
- PF3D7_1361200: conserved Plasmodium protein, unknown function
- PF3D7_1361300: conserved Plasmodium protein, unknown function
- PF3D7_1362700: conserved Plasmodium protein, unknown function
- PF3D7_1365100: ribosomal protein s17, mitochondrial, mtrps17
- PF3D7_1365500: glycine cleavage system T protein, putative aminomethyltransferase, mitochondrial, putative
- PF3D7_1365700: SNARE associated Golgi protein, putative
- PF3D7_1366600: signal recognition particle receptor alpha subunit
- PF3D7_1366900: conserved Plasmodium protein, unknown function
- PF3D7_1367100: U1 small nuclear ribonucleoprotein 70 kda homolog, putative
- PF3D7_1367200: clamp domain-containing protein, putative
- PF3D7_1367300: conserved Plasmodium protein, unknown function
- PF3D7_1368600: mitochondrial import inner membrane translocase subunit TIM9, putative
- PF3D7_1368800: DNA repair endonuclease XPF, putative
- PF3D7_1369200: conserved Plasmodium protein, unknown function
- PF3D7_1402700: U2 snRNP-associated SURP motif-containing protein, putative
- PF3D7_1403100: condensin complex subunit 1, putative, capd2
- PF3D7_1405900: RNA-binding protein, putative
- PF3D7_1406500: WD repeat-containing protein 65, putative
- PF3D7_1407300: pre-mRNA-splicing factor 38B, putative
- PF3D7_1407400: conserved Plasmodium protein, unknown function
- PF3D7_1407500: multifunctional methyltransferase subunit TRM112, putative
- PF3D7_1408200: AP2 domain transcription factor AP2-G2
- PF3D7_1408500: conserved Plasmodium protein, unknown function
- PF3D7_1409900: cytidine diphosphate-diacylglycerol synthase
- PF3D7_1410000: ER membrane protein complex subunit 2, putative
- PF3D7_1410400: rhoptry-associated protein 1
- PF3D7_1410600: eukaryotic translation initiation factor 2 subunit gamma, putative
- PF3D7_1410800: ankyrin-repeat protein, putative
- PF3D7_1411200: rhomboid protease ROM8
- PF3D7_1411400: plastid replication-repair enzyme
- PF3D7_1412800: peptide N-myristoyltransferase glycylpeptide N-tetradecanoyltransferase
- PF3D7_1413700: De-etiolated protein 1, Det1
- PF3D7_1414500: atypical protein kinase, ABC-1 family, putative
- PF3D7_1414700: ubiquitin carboxyl-terminal hydrolase, putative
- PF3D7_1416300: n-acyl-phosphatidylethanolamine-hydrolyzing phospholipase d, putative
- PF3D7_1419000: conserved Plasmodium protein, unknown function
- PF3D7_1419100: ATP-dependent RNA helicase ddx55
- PF3D7_1419600: conserved Plasmodium protein, unknown function
- PF3D7_1422600: conserved Plasmodium protein, unknown function
- PF3D7_1422700: conserved Plasmodium protein, unknown function
- PF3D7_1423600: calcium-dependent protein kinase, putative
- PF3D7_1425800: conserved Plasmodium protein, unknown function
- PF3D7_1426000: 60S ribosomal protein L21
- PF3D7_1426600: conserved Plasmodium protein, unknown function
- PF3D7_1428600: peptide chain release factor 1
- PF3D7_1429200: AP2 domain transcription factor AP2-O3, putative
- PF3D7_1429300: CPW-WPC family protein
- PF3D7_1429400: rRNA (adenosine-2'-O-)-methyltransferase, putative
- PF3D7_1429600: gametocyte exported protein 3 conserved Plasmodium protein, unknown function
- PF3D7_1429800: coatamer beta subunit, putative
- PF3D7_1430100: serine/threonine protein phosphatase 2A activator
- PF3D7_1430300: acid phosphatase, putative
- PF3D7_1431000: ribosomal protein L17, mitochondrial, putative
- PF3D7_1431300: large subunit GTPase 1, putative
- PF3D7_1431600: succinyl-CoA ligase [ADP-forming] subunit beta
- PF3D7_1432700: protein-L-isoaspartate(D-aspartate) O-methyltransferase, putative
- PF3D7_1433600: signal peptidase complex subunit spc1, putative
- PF3D7_1434000: CCR4-associated factor 16, putative
- PF3D7_1434400: conserved Plasmodium membrane protein, unknown function
- PF3D7_1435300: glutamate synthase [NADH], putative
- PF3D7_1435600: conserved Plasmodium protein, unknown function
- PF3D7_1436200: basal complex protein 1 BCP1
- PF3D7_1436600: cGMP-dependent protein kinase
- PF3D7_1437000: N-acetyltransferase, putative
- PF3D7_1437300: conserved Plasmodium protein, unknown function
- PF3D7_1437500: conserved Plasmodium membrane protein, unknown function
- PF3D7_1438800: mRNA-binding protein PUF3
- PF3D7_1438900: thioredoxin peroxidase 1
- PF3D7_1439000: copper transporter, CTR1
- PF3D7_1440600: protein soc3, putative
- PF3D7_1441800: vacuolar protein sorting-associated protein 60, putative
- PF3D7_1443100: conserved Plasmodium protein, unknown function
- PF3D7_1444100: conserved Plasmodium protein, unknown function
- PF3D7_1446100: conserved Plasmodium protein, unknown function
- PF3D7_1446200: M17 leucyl aminopeptidase
- PF3D7_1448400: ubiquitin-protein ligase, putative
- PF3D7_1450000: serine/threonine protein kinase, putative
- PF3D7_1451100: elongation factor 2
- PF3D7_1451300: E3 SUMO-protein ligase NSE2, putative
- PF3D7_1452800: conserved Plasmodium protein, unknown function
- PF3D7_1454000: RNA-binding protein, putative
- PF3D7_1454900: conserved Plasmodium protein, unknown function
- PF3D7_1455800: LCCL domain-containing protein
- PF3D7_1456300: conserved Plasmodium protein, unknown function
- PF3D7_1456800: V-type H(+)-translocating pyrophosphatase, putative, VP1
- PF3D7_1457000: signal peptide peptidase
- PF3D7_1457200: thioredoxin 1
- PF3D7_1457500: vacuolar protein sorting-associated protein 4
- PF3D7_1458000: cysteine proteinase falcipain 1
- PF3D7_1458200: conserved Plasmodium protein, unknown function
- PF3D7_1460900: ribosomal protein S10, apicoplast, putative
- PF3D7_1462700: cytochrome c1, heme protein, mitochondrial, putative, CYTC1
- PF3D7_1463500: fam-a protein
- PF3D7_1464400: zinc finger protein, putative
- PF3D7_1465400: conserved Plasmodium protein, unknown function
- PF3D7_1465700: plasmepsin viii, putative
- PF3D7_1466200: homeodomain-like protein HDP1
- PF3D7_1466700: 60s ribosome subunit biogenesis protein nip7, putative
- PF3D7_1467500: DNA/RNA-binding protein KIN17, putative
- PF3D7_1467600: conserved Plasmodium protein, unknown function
- PF3D7_1468100: MORC family protein
- PF3D7_1468200: telomere length and silencing protein 1, putative
- PF3D7_1469800: mediator of RNA polymerase II transcription subunit 21
- PF3D7_1469900: conserved Plasmodium protein, unknown function
- PF3D7_1470000: autophagy-related protein 12, putative
- PF3D7_1470400: mitochondrial pyruvate carrier protein 2, putative, MPC2
- PF3D7_1470600: RAP21
- PF3D7_1471300: ckk domain-containing protein, putative
- PF3D7_1471600: apical polar ring protein apr2, putative
- PF3D7_1471800: conserved Plasmodium protein, unknown function
- PF3D7_1472200: histone deacetylase, putative
- PF3D7_1472500: conserved Plasmodium protein, unknown function
- PF3D7_1472700: DNA-directed RNA polymerase, alpha subunit, putative
- PF3D7_1472800: hsp20-like chaperone, putative
- PF3D7_1473700: nucleoporin NUP116/NSP116, putative
- PF3D7_1476600: Plasmodium exported protein, unknown function
